Pathway: N(7)-methylguanine-tRNA biosynthesis
Organism: Cupriavidus metallidurans (strain ATCC 43123 / DSM 2839 / NBRC 102507 / CH34) (Ralstonia metallidurans)

Class: tRNA modification

Member: tRNA (guanine-N(7)-)-methyltransferase, gene trmB (Rmet_2704), UniProt Q1LJU9, EC 2.1.1.33
  guanosine(46) in tRNA + S-adenosyl-L-methionine = N(7)-methylguanosine(46) in tRNA + S-adenosyl-L-homocysteine [RHEA:42708]
  Evidence for the pathway: by sequence model
